Acetyl-CoA biosynthesis in Aster yellows witches'-broom phytoplasma (strain AYWB)

Class: Metabolic intermediate biosynthesis

Sub-pathway: acetyl-CoA from acetate
Step 1 of 2: Acetate kinase, gene ackA (AYWB_560), UniProt Q2NIR6, EC 2.7.2.1
  acetate + ATP = acetyl phosphate + ADP [RHEA:11352]
  Cofactors: Mg(2+), Mn(2+)
  Location: Cytoplasm
  Evidence for the pathway: by sequence model
